MNXR184258: reaction in the MetaNetX namespace

Reaction: 2 S-adenosyl-L-homocysteine + 5 CO2 + an 8,10-dimethyl-3-oxo-4,6,8-dodecatrienoyl-[acp] + 5 NADP(+) + 6 CoA + 4 H2O = acetyl-CoA + 5 malonyl-CoA + 2 S-adenosyl-L-methionine + 5 NADPH + ACP
Not balanced or not checked.
Compounds:
- S-adenosyl-L-homocysteine (MNXM1102167; chebi:57856), C14H20N6O5S, charge 0, SMILES NC1=NC=NC2=C1N=CN2[C@@H]1O[C@H](CSCC[C@H]([NH3+])C(=O)[O-])[C@@H](O)[C@H]1O
- CO2 (MNXM13; chebi:16526), CO2, charge 0, SMILES O=C=O
- an 8,10-dimethyl-3-oxo-4,6,8-dodecatrienoyl-[acp] (MNXM147883; metacycM:CPD-17136), C28H43N3O10PS*2, charge -1, SMILES [*]N[C@@H](COP(=O)([O-])OCC(C)(C)[C@@H](O)C(=O)NCCC(=O)NCCSC(=O)CC(=O)/C=C/C=C/C(C)=C/C(C)CC)C([*])=O
- NADP(+) (MNXM5; chebi:58349), C21H25N7O17P3, charge -3, SMILES NC(=O)C1=CC=C[N+]([C@@H]2O[C@H](COP(=O)([O-])OP(=O)([O-])OC[C@H]3O[C@@H](N4C=NC5=C4N=CN=C5N)[C@H](OP(=O)([O-])[O-])[C@@H]3O)[C@@H](O)[C@H]2O)=C1
- CoA (MNXM727276; chebi:57287), C21H32N7O16P3S, charge -4, SMILES CC(C)(COP(=O)([O-])OP(=O)([O-])OC[C@H]1O[C@@H](N2C=NC3=C2N=CN=C3N)[C@H](O)[C@@H]1OP(=O)([O-])[O-])[C@@H](O)C(=O)NCCC(=O)NCCS
- H2O (WATER; mnx:WATER), H2O, charge 0, SMILES [H]O[H]
- acetyl-CoA (MNXM1104266; chebi:57288), C23H34N7O17P3S, charge -4, SMILES CC(=O)SCCNC(=O)CCNC(=O)[C@H](O)C(C)(C)COP(=O)([O-])OP(=O)([O-])OC[C@H]1O[C@@H](N2C=NC3=C2N=CN=C3N)[C@H](O)[C@@H]1OP(=O)([O-])[O-]
- malonyl-CoA (MNXM1106093; chebi:57384), C24H33N7O19P3S, charge -5, SMILES CC(C)(COP(=O)([O-])OP(=O)([O-])OC[C@H]1O[C@@H](N2C=NC3=C2N=CN=C3N)[C@H](O)[C@@H]1OP(=O)([O-])[O-])[C@@H](O)C(=O)NCCC(=O)NCCSC(=O)CC(=O)[O-]
- S-adenosyl-L-methionine (MNXM1363767; chebi:59789), C15H23N6O5S, charge 1, SMILES C[S+](CC[C@H]([NH3+])C(=O)[O-])C[C@H]1O[C@@H](N2C=NC3=C2N=CN=C3N)[C@H](O)[C@@H]1O
- NADPH (MNXM738702; chebi:57783), C21H26N7O17P3, charge -4, SMILES NC(=O)C1=CN([C@@H]2O[C@H](COP(=O)([O-])OP(=O)([O-])OC[C@H]3O[C@@H](N4C=NC5=C4N=CN=C5N)[C@H](OP(=O)([O-])[O-])[C@@H]3O)[C@@H](O)[C@H]2O)C=CC1
- ACP (MNXM740696; seedM:cpd11493)

The same reaction in each source database:
- ModelSEED rxn41807: 5 NADPH + 2 S-Adenosyl-L-methionine + Acetyl-CoA + 8 H+ + 5 Malonyl-CoA + ACP = 4 H2O + 5 NADP + 6 CoA + 5 CO2 + 2 S-Adenosyl-homocysteine + CPD-17136
